A human gene variant entry

Variations
mutations; OmimVar: 610453

Networks
Glycosaminoglycan degradation (nt06012)
Lysosome (nt06551)

Diseases
Mucopolysaccharidosis type III (H00130)
Retinitis pigmentosa (H00527)

The variant described above: HGSNAT deficiency
KEGG variant 138050v1, Homo sapiens
Type: Loss of function
Gene: HGSNAT  heparan-alpha-glucosaminide N-acetyltransferase isoform 2 precursor

References
Feldhammer M et al. Sanfilippo syndrome type C: mutation spectrum in the heparan sulfate acetyl-CoA: alpha-glucosaminide N-acetyltransferase (HGSNAT) gene. Hum Mutat 30:918-25 (2009) doi:10.1002/humu.20986
